Sco-GEM: glycocholate metabolism (bacteria)
Organism: Streptomyces coelicolor A3(2)
1 reaction and 1 gene.
The model file names no subsystems; reactions are grouped by the subsystem or pathway that their identifiers have in BiGG, VMH, KEGG or MetaCyc, so a group may be only a fragment of its pathway.

1. cholate 7alpha-hydroxy dehydrogenase;7-alpha-hydroxysteroid dehydrogenase (C7AHXDH), EC 1.1.1.159
   Cholate c + NAD+ → 3alpha,12alpha-dihydroxy-7-oxo-5beta-cholan-24-oate + H+ + NADH  (cytoplasm)
   Genes: G_SCO0737
   Rhea 19409; KEGG R02792; MetaNetX MNXR107726